Organism: Escherichia coli str. K-12 substr. MG1655
Source: Abasy Atlas

Activated targets (1):
- GatR, pseudo: strong evidence

Regulon: b2087 regulon
Regulator gene: pseudo
